Pathway: S-adenosyl-L-methionine biosynthesis
Organism: Shewanella sp. (strain MR-4)

Class: Amino-acid biosynthesis

Sub-pathway: S-adenosyl-L-methionine from L-methionine
Step 1 of 1: S-adenosylmethionine synthase, gene metK (Shewmr4_0772), UniProt Q0HM65, EC 2.5.1.6
  L-methionine + ATP + H2O = S-adenosyl-L-methionine + phosphate + diphosphate [RHEA:21080]
  Cofactors: Mg(2+), K(+)
  Location: Cytoplasm
  Evidence for the pathway: by sequence model
